MNXR115288: ribonuclease F

Reaction: tRNA precursor (MNXM5965) + H2O (WATER) = an [RNA]-3'-ribonucleoside-3'-phosphate (MNXM728800) + a 3'-half-tRNA molecule with a 5'-OH end (MNXM729271)
Not balanced or not checked.
Compounds:
- tRNA precursor (MNXM5965; chebi:10668), C15H25O16P2*3, charge 0, SMILES [*][C@@H]1O[C@H](COP(=O)(O)O[C@H]2[C@@H](O)[C@H]([*])O[C@@H]2COP(=O)(O)O[C@H]2[C@@H](O)[C@H]([*])O[C@@H]2CO)[C@@H](O)[C@H]1O
- H2O (WATER; mnx:WATER), H2O, charge 0, SMILES [H]O[H]
- an [RNA]-3'-ribonucleoside-3'-phosphate (MNXM728800; metacycM:3-Prime-Phosphate-Terminated-RNAs), C5H7O10P2*2, charge -3, SMILES [*]OP(=O)([O-])OC[C@H]1O[C@@H]([*])[C@H](O)[C@@H]1OP(=O)([O-])[O-]
- a 3'-half-tRNA molecule with a 5'-OH end (MNXM729271; metacycM:Pre-tRNA-3-prime-half-molecules), C5H8O7P*2, charge -1, SMILES [*]OP(=O)([O-])O[C@H]1[C@@H](O)[C@H]([*])O[C@@H]1CO
EC numbers: 3.1.27.7 (ribonuclease F)

The same reaction in each source database:
- MetaCyc 3.1.27.7-RXN: a tRNA precursor + H2O => an [RNA]-3'-ribonucleoside-3'-phosphate + a 5'-hydroxy-ribonucleotide-3'-[RNA] + H+
